Regulon: LldR regulon
Species: Pseudomonas stutzeri A1501
Database: RegPrecise 3
Biological process: Lactate utilization
Effector: L-lactate
Regulator family: GntR/Others
Regulator locus tag: PST_3335
Regulog: LldR - Pseudomonadaceae
Regulator type: Transcription factor
Regulation mode: repressor
Size: 6 genes in 2 operons
Method: comparative genomics reconstruction; positions are relative to the first gene's start codon

Regulated operons:
- lldR. Sites: AAGTGGTAAGACCAATT at -161 (score 5.5); GACTGGTAAGACCATTT at -28 (score 4.5). Genes: lldR (PST_3335): Lactate-responsive regulator LldR in Enterobacteria, GntR family.
- lldP-lldE-lldF-lldG-dld. Sites: AAATGGTCTTACCAGTC at -258 (score 5.2); AATTGGTCTTACCACTT at -125 (score 5.9). Genes: lldP (PST_3336): L-lactate permease; lldE (PST_3337): L-lactate dehydrogenase, Fe-S oxidoreductase subunit LldE; lldF (PST_3338): L-lactate dehydrogenase, iron-sulfur cluster-binding subunit LldF; lldG (PST_3339): L-lactate dehydrogenase, subunit LldG; dld (PST_3340): D-Lactate dehydrogenase (EC 1.1.2.5).
